Increase, Cell injury/death leads to Activation, Tissue resident cells (Kuppfer cells)
Key event relationship 1831, AOP-Wiki
Upstream event: Increase, Cell injury/death
Downstream event: Activation, Tissue resident cells (Kuppfer cells)

Part of:
- IKK complex inhibition leading to liver injury (AOP 278)